Organism: Homo sapiens

Regulation collected from pathway and interaction resources:
Binding partners, no direction known: ADAMTSL4 [HuRI, IntAct; PMID 25416956, 32296183]; GLRX3 [HuRI, IntAct; PMID 25416956, 32296183]; KRTAP10-8 [HuRI, IntAct; PMID 25416956, 32296183]; KRTAP10-9 [HuRI, IntAct; PMID 25416956, 32296183]; KRTAP4-12 [HuRI, IntAct; PMID 25416956, 32296183]; KRTAP5-6 [HINT, HuRI; PMID 36949045]; OTX1 [HuRI, IntAct; PMID 25416956, 32296183]; SPRY1 [HuRI, IntAct; PMID 25416956, 31515488, 32296183]

Intercellular roles and location: intracellular

Target: LCE2D
Identifier: Q5TA82
Protein name: Late cornified envelope protein 2D